OptFlux repository model iCAC490: Propanoate metabolism
Organism: Clostridium acetobutylicum ATCC 824
2 reactions and 2 genes.

1. Acetyl-CoA:carbon-dioxide ligase (ADP-forming), EC 6.4.1.2
   ATP + Acetyl-CoA + HCO3- -> ADP + Orthophosphate + 0.62 H+ + Malonyl-CoA  (cytoplasm)
   Genes: CAC3568|CAC3569|CAC3570

2. Acetoacetate carboxy-lyase (acetone-forming), EC 4.1.1.4
   H+ + Acetoacetate -> CO2 + Acetone  (cytoplasm)
   Genes: CAP0165

Genes: CAC3568|CAC3569|CAC3570, CAP0165